CATSPER1 (cation channel, sperm associated 1)
Signalling relations curated in SPIKE. Organism: Homo sapiens.

- Interacts with: TRIP6 (IP) [PMID 16189514, 16713569]; CHIC2 (IP) [PMID 16189514]; ADAMTSL4 (IP) [PMID 16189514]; MDFI (IP) [PMID 16189514, 16713569]; BEGAIN (Y2H) [PMID 16189514]; EFEMP2 (IP) [PMID 16189514, 16713569]; KRTAP4-12 (IP) [PMID 16189514, 16713569]